Organism: Paracidovorax citrulli (strain AAC00-1) (Acidovorax citrulli)

Sub-pathway: D-glyceraldehyde 3-phosphate from glycerone phosphate
Step 1 of 1: Triosephosphate isomerase, gene tpiA (Aave_1261), UniProt A1TLL4, EC 5.3.1.1
  D-glyceraldehyde 3-phosphate = dihydroxyacetone phosphate [RHEA:18585]
  Location: Cytoplasm
  Function: Involved in the gluconeogenesis. Catalyzes stereospecifically the conversion of dihydroxyacetone phosphate (DHAP) to D-glyceraldehyde-3-phosphate (G3P).
  Evidence for the pathway: by sequence model

Sub-pathway: pyruvate from D-glyceraldehyde 3-phosphate
Step 2 of 5: Phosphoglycerate kinase, gene pgk (Aave_4693), UniProt A1TW90, EC 2.7.2.3
  (2R)-3-phosphoglycerate + ATP = (2R)-3-phospho-glyceroyl phosphate + ADP [RHEA:14801]
  Location: Cytoplasm
  Evidence for the pathway: by sequence model
Step 3 of 5: 2,3-bisphosphoglycerate-dependent phosphoglycerate mutase, gene gpmA (Aave_3858), UniProt A1TTW5, EC 5.4.2.11
  (2R)-2-phosphoglycerate = (2R)-3-phosphoglycerate [RHEA:15901]
  Evidence for the pathway: by sequence model
Step 4 of 5: Enolase, gene eno (Aave_1322), UniProt A1TLS5, EC 4.2.1.11
  (2R)-2-phosphoglycerate = phosphoenolpyruvate + H2O [RHEA:10164]
  Cofactors: Mg(2+)
  Location: Cytoplasm. Secreted. Cell surface
  Evidence for the pathway: by sequence model

Pathway: glycolysis (carbohydrate degradation) in Paracidovorax citrulli (strain AAC00-1) (Acidovorax citrulli).
